methylenetetrahydromethanopterin dehydrogenase
KEGG ortholog K00319
Symbol: mtd
EC: 1.5.98.1

[Reactions catalysed]
  5,10-Methylenetetrahydromethanopterin + Coenzyme F420 + H+ <=> 5,10-Methenyltetrahydromethanopterin + Reduced coenzyme F420 (R04456)

[Pathways]
  Methane metabolism (map00680)
  Metabolic pathways (map01100)
  Microbial metabolism in diverse environments (map01120)
  Carbon metabolism (map01200)

[Modules]
  Methanogenesis, CO2 => methane (M00567)

[Functional classification]
  Enzymes > 1. Oxidoreductases > 1.5  Acting on the CH-NH group of donors > 1.5.98  With other, known, physiological acceptors > 1.5.98.1  methylenetetrahydromethanopterin dehydrogenase

[Cross-references]
  COG: COG1927
  GO: 0030268

[References]
  Klein AR and Thauer RK. Overexpression of the coenzyme-F420-dependent N5,N10-methylenetetrahydromethanopterin dehydrogenase gene from the hyperthermophilic Methanopyrus kandleri. Eur J Biochem 245:386-91 (1997) PMID:9151968
